Enzyme: all-trans-10'-apo-beta-carotenal 13,14-cleaving dioxygenase
EC 1.13.11.70
Class: Oxidoreductases > Acting on single donors with incorporation of molecular oxygen (oxygenases) > With incorporation of two atoms of oxygen
Systematic name: all-trans-10'-apo-beta-carotenal:oxygen oxidoreductase (13,14-cleaving)
Also called: CCD8 (gene name); MAX4 (gene name); NCED8 (gene name); all-trans-10'-apo-beta-carotenal:O2 oxidoreductase (13,14-cleaving)

Reaction:
- all-trans-10'-apo-beta-carotenal + O2 = 13-apo-beta-carotenone + (2E,4E,6E)-4-methylocta-2,4,6-trienedial

Reactions in KEGG:
- all-trans-10'-Apo-beta-carotenal + Oxygen <=> 13-Apo-beta-carotenone + (2E,4E,6E)-4-Methylocta-2,4,6-trienedial (R10560)

Substrates:
- all-trans-10'-apo-beta-carotenal; O2

Products:
- 13-apo-beta-carotenone; (2E,4E,6E)-4-methylocta-2,4,6-trienedial

Comment:
- Requires Fe2+. The enzyme from the plant Arabidopsis thaliana also catalyses EC 1.13.11.69, carlactone synthase, 10-fold faster.

Orthologs:
- carlactone synthase / all-trans-10'-apo-beta-carotenal 13,14-cleaving dioxygenase (CCD8, K17913): Arabidopsis CCD8

History:
- EC 1.13.11.70 created 2012

References:
- Schwartz SH et al. The biochemical characterization of two carotenoid cleavage enzymes from Arabidopsis indicates that a carotenoid-derived compound inhibits lateral branching. J Biol Chem 279:46940-5 (2004) PMID:15342640
